Pathway: propanoyl-CoA degradation
Organism: Rattus norvegicus (Rat)

Class: Metabolic intermediate metabolism

Sub-pathway: succinyl-CoA from propanoyl-CoA
Step 1 of 3: Propionyl-CoA carboxylase alpha chain, mitochondrial, gene Pcca, UniProt P14882, EC 6.4.1.3
  propanoyl-CoA + hydrogencarbonate + ATP => (S)-methylmalonyl-CoA + ADP + phosphate + H(+) [RHEA:23720]
  butanoyl-CoA + hydrogencarbonate + ATP => (2S)-ethylmalonyl-CoA + ADP + phosphate + H(+) [RHEA:59520]
  Cofactors: biotin, Mg(2+), Mn(2+)
  Location: Mitochondrion matrix
  Evidence for the pathway: by similarity
Step 1 of 3: Propionyl-CoA carboxylase beta chain, mitochondrial, gene Pccb, UniProt P07633, EC 6.4.1.3
  propanoyl-CoA + hydrogencarbonate + ATP => (S)-methylmalonyl-CoA + ADP + phosphate + H(+) [RHEA:23720]
  butanoyl-CoA + hydrogencarbonate + ATP => (2S)-ethylmalonyl-CoA + ADP + phosphate + H(+) [RHEA:59520]
  Location: Mitochondrion matrix
  Evidence for the pathway: by similarity
